Cadmium Chloride (part 28 of 32)
Mus musculus, Comparative Toxicogenomics Database, MeSH D019256

- [Cadmium Chloride results in increased abundance of Cadmium] which results in increased expression of ZFP593OS mRNA (PMID 37236586)
- [Cadmium Chloride results in increased abundance of Cadmium] which results in increased expression of ZFP600 mRNA (PMID 28111341)
- [Cadmium Chloride results in increased abundance of Cadmium] which results in decreased expression of ZFP622 mRNA (PMID 37236586)
- [Cadmium Chloride results in increased abundance of Cadmium] which results in decreased expression of ZFP639 mRNA (PMID 37236586)
- [Cadmium Chloride results in increased abundance of Cadmium] which results in decreased expression of ZFP644 mRNA (PMID 37236586)
- [Cadmium Chloride results in increased abundance of Cadmium] which results in decreased expression of ZFP654 mRNA (PMID 37236586)
- [Cadmium Chloride results in increased abundance of Cadmium] which results in increased expression of ZFP655 mRNA (PMID 37236586)
- [Cadmium Chloride results in increased abundance of Cadmium] which results in decreased expression of ZFP661 mRNA (PMID 37236586)
- [Cadmium Chloride results in increased abundance of Cadmium] which affects the expression of ZFP672 mRNA (PMID 28111341)
- [Cadmium Chloride results in increased abundance of Cadmium] which results in decreased expression of ZFP672 mRNA (PMID 37236586)
- [Cadmium Chloride results in increased abundance of Cadmium] which results in increased expression of ZFP708 mRNA (PMID 28111341)
- [Cadmium Chloride results in increased abundance of Cadmium] which results in decreased expression of ZFP710 mRNA (PMID 37236586)
- [Cadmium Chloride results in increased abundance of Cadmium] which results in increased expression of ZFP719 mRNA (PMID 37236586)
- [Cadmium Chloride results in increased abundance of Cadmium] which results in increased expression of ZFP729A mRNA (PMID 37236586)
- [Cadmium Chloride results in increased abundance of Cadmium] which results in increased expression of ZFP74 mRNA (PMID 37236586)
- [Cadmium Chloride results in increased abundance of Cadmium] which results in decreased expression of ZFP746 mRNA (PMID 37236586)
- [Cadmium Chloride results in increased abundance of Cadmium] which results in increased expression of ZFP760 mRNA (PMID 37236586)
- [Cadmium Chloride results in increased abundance of Cadmium] which results in decreased expression of ZFP773 mRNA (PMID 37325564)
- [Cadmium Chloride results in increased abundance of Cadmium] which results in increased expression of ZFP78 mRNA (PMID 37236586)
- [Cadmium Chloride results in increased abundance of Cadmium] which results in decreased expression of ZFP781A mRNA (PMID 37236586)
- [Cadmium Chloride results in increased abundance of Cadmium] which results in decreased expression of ZFP788 mRNA (PMID 37236586)
- [Cadmium Chloride results in increased abundance of Cadmium] which results in increased expression of ZFP790 mRNA (PMID 37236586)
- [Cadmium Chloride results in increased abundance of Cadmium] which results in decreased expression of ZFP799 mRNA (PMID 37236586)
- [Cadmium Chloride results in increased abundance of Cadmium] which results in decreased expression of ZFP800 mRNA (PMID 37236586)
- [Cadmium Chloride results in increased abundance of Cadmium] which results in increased expression of ZFP809 mRNA (PMID 37236586)
- [Cadmium Chloride results in increased abundance of Cadmium] which results in increased expression of ZFP820 mRNA (PMID 28111341)
- [Cadmium Chloride results in increased abundance of Cadmium] which results in increased expression of ZFP821 mRNA (PMID 28111341)
- [Cadmium Chloride results in increased abundance of Cadmium] which results in decreased expression of ZFP827 mRNA (PMID 37325564)
- [Cadmium Chloride results in increased abundance of Cadmium] which results in decreased expression of ZFP839 mRNA (PMID 37236586)
- [Cadmium Chloride results in increased abundance of Cadmium] which results in decreased expression of ZFP85 mRNA (PMID 37236586)
- [Cadmium Chloride results in increased abundance of Cadmium] which results in decreased expression of ZFP931 mRNA (PMID 37236586)
- [Cadmium Chloride results in increased abundance of Cadmium] which results in increased expression of ZFP932 mRNA (PMID 37236586)
- [Cadmium Chloride results in increased abundance of Cadmium] which results in increased expression of ZFP933 mRNA (PMID 37236586)
- [Cadmium Chloride results in increased abundance of Cadmium] which results in increased expression of ZFP935 mRNA (PMID 37236586)
- [Cadmium Chloride results in increased abundance of Cadmium] which results in increased expression of ZFP937 mRNA (PMID 37236586)
- [Cadmium Chloride results in increased abundance of Cadmium] which results in decreased expression of ZFP94 mRNA (PMID 37236586)
- [Cadmium Chloride results in increased abundance of Cadmium] which results in decreased expression of ZFP941 mRNA (PMID 37236586)
- [Cadmium Chloride results in increased abundance of Cadmium] which results in decreased expression of ZFP943 mRNA (PMID 37236586)
- [Cadmium Chloride results in increased abundance of Cadmium] which results in decreased expression of ZFP944 mRNA (PMID 37236586)
- [Cadmium Chloride results in increased abundance of Cadmium] which results in increased expression of ZFP947 mRNA (PMID 37236586)
- [Cadmium Chloride results in increased abundance of Cadmium] which results in increased expression of ZFP948 mRNA (PMID 37236586)
- [Cadmium Chloride results in increased abundance of Cadmium] which results in decreased expression of ZFP950 mRNA (PMID 37236586)
- [Cadmium Chloride results in increased abundance of Cadmium] which results in increased expression of ZFP963 mRNA (PMID 37236586)
- [Cadmium Chloride results in increased abundance of Cadmium] which results in increased expression of ZFP971 mRNA (PMID 37236586)
- [Cadmium Chloride results in increased abundance of Cadmium] which results in increased expression of ZFP972 mRNA (PMID 37236586)
- [Cadmium Chloride results in increased abundance of Cadmium] which results in increased expression of ZFP980 mRNA (PMID 28111341)
- [Cadmium Chloride results in increased abundance of Cadmium] which results in increased expression of ZFP981 mRNA (PMID 28111341)
- [Cadmium Chloride results in increased abundance of Cadmium] which results in increased expression of ZFP983 mRNA (PMID 37236586)
- [Cadmium Chloride results in increased abundance of Cadmium] which results in increased expression of ZFP991 mRNA (PMID 37236586)
- [Cadmium Chloride results in increased abundance of Cadmium] which results in decreased expression of ZFP994 mRNA (PMID 37236586)
- [Cadmium Chloride results in increased abundance of Cadmium] which results in decreased expression of ZFR mRNA (PMID 37236586)
- [Cadmium Chloride results in increased abundance of Cadmium] which results in increased expression of ZFYVE1 mRNA (PMID 37236586)
- [Cadmium Chloride results in increased abundance of Cadmium] which results in increased expression of ZFYVE21 mRNA (PMID 37236586)
- [Cadmium Chloride results in increased abundance of Cadmium] which results in increased expression of ZFYVE26 mRNA (PMID 37236586)
- [Cadmium Chloride results in increased abundance of Cadmium] which results in decreased expression of ZG16 mRNA (PMID 37236586)
- [Cadmium Chloride results in increased abundance of Cadmium] which results in decreased expression of ZHX1 mRNA (PMID 37236586)
- [Cadmium Chloride results in increased abundance of Cadmium] which results in decreased expression of ZHX3 mRNA (PMID 28111341)
- [Cadmium Chloride results in increased abundance of Cadmium] which results in increased expression of ZKSCAN14 mRNA (PMID 37236586)
- [Cadmium Chloride results in increased abundance of Cadmium] which affects the expression of ZKSCAN17 mRNA (PMID 28111341)
- [Cadmium Chloride results in increased abundance of Cadmium] which results in decreased expression of ZKSCAN3 mRNA (PMID 37325564)
- [Cadmium Chloride results in increased abundance of Cadmium] which results in decreased expression of ZMIZ1 mRNA (PMID 37236586)
- [Cadmium Chloride results in increased abundance of Cadmium] which results in increased expression of ZMIZ1 mRNA (PMID 28111341)
- [Cadmium Chloride results in increased abundance of Cadmium] which results in decreased expression of ZMPSTE24 mRNA (PMID 37236586)
- [Cadmium Chloride results in increased abundance of Cadmium] which results in increased expression of ZMPSTE24 mRNA (PMID 37325564)
- [Cadmium Chloride results in increased abundance of Cadmium] which results in increased expression of ZMYM3 mRNA (PMID 37236586)
- [Cadmium Chloride results in increased abundance of Cadmium] which affects the expression of ZMYM5 mRNA (PMID 37236586)
- [Cadmium Chloride results in increased abundance of Cadmium] which affects the expression of ZMYND11 mRNA (PMID 37236586)
- [Cadmium Chloride results in increased abundance of Cadmium] which results in decreased expression of ZNG1 mRNA (PMID 37236586)
- [Cadmium Chloride results in increased abundance of Cadmium] which results in decreased expression of ZNHIT1 mRNA (PMID 37236586)
- [Cadmium Chloride results in increased abundance of Cadmium] which results in decreased expression of ZNHIT6 mRNA (PMID 37236586)
- [Cadmium Chloride results in increased abundance of Cadmium] which results in increased expression of ZSCAN20 mRNA (PMID 37236586)
- [Cadmium Chloride results in increased abundance of Cadmium] which results in increased expression of ZSCAN21 mRNA (PMID 37236586)
- [Cadmium Chloride results in increased abundance of Cadmium] which affects the expression of ZSCAN22 mRNA (PMID 28111341)
- [Cadmium Chloride results in increased abundance of Cadmium] which results in increased expression of ZSCAN22 mRNA (PMID 37236586)
- [Cadmium Chloride results in increased abundance of Cadmium] which results in decreased expression of ZSCAN29 mRNA (PMID 37236586)
- [Cadmium Chloride results in increased abundance of Cadmium] which results in increased expression of ZSWIM6 mRNA (PMID 28111341)
- [Cadmium Chloride results in increased abundance of Cadmium] which results in increased expression of ZSWIM7 mRNA (PMID 37236586)
- [Cadmium Chloride results in increased abundance of Cadmium] which results in decreased expression of ZSWIM8 mRNA (PMID 37236586, 37325564)
- [Cadmium Chloride results in increased abundance of Cadmium] which results in decreased expression of ZUP1 mRNA (PMID 37236586)
- [Cadmium Chloride results in increased abundance of Cadmium] which results in increased expression of ZYG11A mRNA (PMID 37236586)
- [Cadmium Chloride results in increased abundance of Cadmium] which results in increased expression of ZYG11B mRNA (PMID 37236586)
- [Cadmium Chloride results in increased abundance of Cadmium] which results in decreased expression of ZZZ3 mRNA (PMID 37236586)

Effects on cell and tissue processes:
- Cadmium Chloride affects acetyl-CoA metabolic process, in Kidney Tubules, Proximal (PMID 26235813)
- [Cadmium Chloride affects acetyl-CoA metabolic process] which results in decreased abundance of Acetyl Coenzyme A, in Kidney Tubules, Proximal (PMID 26235813)
- [Cadmium Chloride results in increased abundance of Cadmium] which results in increased actin filament, in Neurons, Cell Line, Tumor (PMID 30614199)
- [Cadmium Chloride co-treated with methylmercuric chloride] results in increased adipose tissue development, in Abdomen (PMID 30629257)
- Cadmium Chloride results in increased adipose tissue development (PMID 27634282)
- [Ciprofloxacin co-treated with Metronidazole] inhibits the reaction [Cadmium Chloride results in increased adipose tissue development] (PMID 27634282)
- Cadmium Chloride results in decreased alpha-tubulin acetylation, in Testis (PMID 29653258)
- Cadmium Chloride results in increased apoptotic body, in Leydig Cells, Cell Line, Transformed (PMID 36750343)
- [Cadmium Chloride results in increased abundance of Cadmium] which results in increased apoptotic chromosome condensation, in Cerebral Cortex, Neurons (PMID 32735850)
- [Cadmium Chloride results in increased abundance of Cadmium] which results in increased apoptotic chromosome condensation, in CA3 Region, Hippocampal, Pyramidal Cells (PMID 32735850)
- Cadmium Chloride results in increased apoptotic chromosome condensation, in Brain (PMID 18548748)
- Cadmium Chloride results in increased apoptotic chromosome condensation, in Spleen (PMID 34743973)
- caffeic acid phenethyl ester inhibits the reaction [Cadmium Chloride results in increased apoptotic chromosome condensation], in Spleen (PMID 34743973)
- Curcumin inhibits the reaction [[Cadmium Chloride results in increased abundance of Cadmium] which results in increased apoptotic chromosome condensation], in Cerebral Cortex, Neurons (PMID 32735850)
- Curcumin inhibits the reaction [[Cadmium Chloride results in increased abundance of Cadmium] which results in increased apoptotic chromosome condensation], in CA3 Region, Hippocampal, Pyramidal Cells (PMID 32735850)
- Taurine inhibits the reaction [Cadmium Chloride results in increased apoptotic chromosome condensation], in Brain (PMID 18548748)
- 1,2-bis(2-aminophenoxy)ethane N,N,N',N'-tetraacetic acid acetoxymethyl ester inhibits the reaction [Cadmium Chloride results in increased apoptotic process], in Testis, Cell Line, Transformed (PMID 36731763)
- 4-(4-fluorophenyl)-2-(4-hydroxyphenyl)-5-(4-pyridyl)imidazole inhibits the reaction [Cadmium Chloride results in increased apoptotic process], in Brain, Lateral Ventricles, Neural Stem Cells, Cells, Cultured (PMID 28163110)
- Acetylcysteine inhibits the reaction [[Cadmium Chloride results in increased abundance of Cadmium] which results in increased apoptotic process], in Leydig Cells, Cell Line (PMID 30796935)
- Acetylcysteine inhibits the reaction [Cadmium Chloride results in increased apoptotic process], in Hippocampus, Neurons (PMID 24299490)
- Acetylcysteine inhibits the reaction [Cadmium Chloride results in increased apoptotic process], in Cerebral Cortex, Neurons (PMID 24299490)
- Acetylcysteine inhibits the reaction [Cadmium Chloride results in increased apoptotic process], in Pancreas, Islets of Langerhans (PMID 23405080)
- BACH1 gene mutant form inhibits the reaction [Cadmium Chloride results in increased apoptotic process], in Menisci, Tibial, Cells, Cultured (PMID 18271013)
- [Cadmium Chloride results in increased abundance of Cadmium] which results in decreased apoptotic process, in Myoblasts, Cell Line, Transformed (PMID 31048218)
- [Cadmium Chloride results in increased abundance of Cadmium] which results in increased apoptotic process, in Leydig Cells, Cell Line (PMID 30796935, 32199951)
- [Cadmium Chloride results in increased abundance of Cadmium] which results in increased apoptotic process, in Neural Stem Cells, Cells, Cultured (PMID 31614173)
- [Cadmium Chloride results in increased abundance of Cadmium] which results in increased apoptotic process, in Liver (PMID 33359024)
- [Cadmium Chloride results in increased abundance of Cadmium] which results in increased apoptotic process, in Kidney Tubules, Epithelial Cells (PMID 33398418)
- [Cadmium Chloride results in increased abundance of Cadmium] which results in increased apoptotic process, in Testis (PMID 28119612, 34791780)
- [Cadmium Chloride results in increased abundance of Cadmium] which results in increased apoptotic process, in Seminiferous Tubules (PMID 35870590)
- [Cadmium Chloride results in increased abundance of Cadmium] which results in increased apoptotic process, in Kidney (PMID 26912277)
- Cadmium Chloride results in increased apoptotic process, in Spleen (PMID 34743973)
- Cadmium Chloride results in increased apoptotic process, in Menisci, Tibial, Cells, Cultured (PMID 18271013)
- Cadmium Chloride results in increased apoptotic process, in Hippocampus, Neurons (PMID 24299490)
- Cadmium Chloride results in increased apoptotic process, in Cerebral Cortex, Neurons (PMID 24299490)
- Cadmium Chloride results in increased apoptotic process, in Neurons, Cells, Cultured (PMID 24299490)
- Cadmium Chloride results in increased apoptotic process, in Pancreas, Islets of Langerhans (PMID 23405080)
- Cadmium Chloride results in increased apoptotic process, in Testis, Germ Cells (PMID 21337715)
- Cadmium Chloride results in increased apoptotic process, in Kidney Tubules, Proximal (PMID 28342888)
- Cadmium Chloride results in increased apoptotic process, in Brain, Lateral Ventricles, Neural Stem Cells, Cells, Cultured (PMID 28163110)
- Cadmium Chloride results in increased apoptotic process, in Neurons, Cell Line, Tumor (PMID 30030080)
- Cadmium Chloride results in increased apoptotic process, in Testis, Cell Line, Transformed (PMID 36731763, 39038763)
- caffeic acid phenethyl ester inhibits the reaction [[Cadmium Chloride results in increased abundance of Cadmium] which results in increased apoptotic process], in Testis (PMID 34791780)
- caffeic acid phenethyl ester inhibits the reaction [Cadmium Chloride results in increased apoptotic process], in Spleen (PMID 34743973)
- MAPK10 protein affects the reaction [Cadmium Chloride results in increased apoptotic process], in Brain, Lateral Ventricles, Neural Stem Cells, Cells, Cultured (PMID 28163110)
- [MT1 gene mutant form results in increased susceptibility to Cadmium Chloride] which results in increased apoptotic process, in Placenta (PMID 23880315)
- [MT2 gene mutant form results in increased susceptibility to Cadmium Chloride] which results in increased apoptotic process, in Placenta (PMID 23880315)
- NFE2L2 protein affects the reaction [[Cadmium Chloride results in increased abundance of Cadmium] which results in increased apoptotic process], in Kidney Tubules, Epithelial Cells (PMID 33398418)
- Polydeoxyribonucleotides inhibits the reaction [[Cadmium Chloride results in increased abundance of Cadmium] which results in increased apoptotic process], in Testis (PMID 28119612)
- pyrazolanthrone inhibits the reaction [Cadmium Chloride results in increased apoptotic process], in Brain, Lateral Ventricles, Neural Stem Cells, Cells, Cultured (PMID 28163110)
- Quercetin inhibits the reaction [Cadmium Chloride results in increased apoptotic process], in Testis, Germ Cells (PMID 21337715)
- Sirolimus inhibits the reaction [Cadmium Chloride results in increased apoptotic process], in Neurons, Cells, Cultured (PMID 24299490)
- Sirolimus inhibits the reaction [Cadmium Chloride results in increased apoptotic process], in Hippocampus, Neurons (PMID 24299490)
- Sirolimus inhibits the reaction [Cadmium Chloride results in increased apoptotic process], in Cerebral Cortex, Neurons (PMID 24299490)
- Sirolimus inhibits the reaction [TGFB1 protein inhibits the reaction [Cadmium Chloride results in increased apoptotic process]], in Kidney Tubules, Proximal (PMID 28342888)
- sodium bisulfide inhibits the reaction [[Cadmium Chloride results in increased abundance of Cadmium] which results in decreased apoptotic process], in Myoblasts, Cell Line, Transformed (PMID 31048218)
- TGFB1 protein inhibits the reaction [Cadmium Chloride results in increased apoptotic process], in Kidney Tubules, Proximal (PMID 28342888)
- Cadmium Chloride affects arachidonic acid metabolic process, in Liver (PMID 39418721)
- Cadmium Chloride results in decreased arachidonic acid metabolic process, in Liver (PMID 37482320)
- [Cadmium Chloride results in increased abundance of Cadmium] which results in increased astrocyte differentiation, in Neural Stem Cells (PMID 33387572)
- Ascorbic Acid inhibits the reaction [Cadmium Chloride results in decreased ATP biosynthetic process], in Spermatozoa, Mitochondria (PMID 29158198)
- Cadmium Chloride results in decreased ATP biosynthetic process, in Germ Cells (PMID 29653258)
- Cadmium Chloride results in decreased ATP biosynthetic process, in Spermatozoa, Mitochondria (PMID 29158198)
- Edetic Acid inhibits the reaction [Cadmium Chloride results in decreased ATP biosynthetic process], in Spermatozoa, Mitochondria (PMID 29158198)
- [Cadmium Chloride results in increased abundance of Cadmium] which affects ATP hydrolysis activity, in Liver, Cell Line (PMID 34952138)
- [Cadmium Chloride results in increased abundance of Cadmium] which affects ATP metabolic process, in Insulin-Secreting Cells, Cells, Cultured (PMID 33038468)
- [Cadmium Chloride results in increased abundance of Cadmium] which affects ATP metabolic process, in Liver, Cell Line, Intracellular Space (PMID 34952138)
- [Cadmium Chloride results in increased abundance of Cadmium] which affects ATP metabolic process, in Neurons, Cell Line, Tumor (PMID 36336035)
- [Cadmium Chloride results in increased abundance of Cadmium] which affects ATP metabolic process, in Hippocampus, Neurons, Cells, Cultured (PMID 36336035)
- [[Cadmium Chloride results in increased abundance of Cadmium] which affects ATP metabolic process] which results in decreased abundance of Adenosine Triphosphate, in Insulin-Secreting Cells, Cells, Cultured (PMID 33038468)
- [[Cadmium Chloride results in increased abundance of Cadmium] which affects ATP metabolic process] which results in decreased abundance of Adenosine Triphosphate, in Neurons, Cell Line, Tumor (PMID 36336035)
- [[Cadmium Chloride results in increased abundance of Cadmium] which affects ATP metabolic process] which results in decreased abundance of Adenosine Triphosphate, in Hippocampus, Neurons, Cells, Cultured (PMID 36336035)
- [[Cadmium Chloride results in increased abundance of Cadmium] which affects ATP metabolic process] which results in increased abundance of Adenosine Triphosphate, in Liver, Cell Line, Intracellular Space (PMID 34952138)
- [[Cadmium Chloride results in increased abundance of Cadmium] which results in increased autophagosome assembly] which results in increased autophagosome, in Liver, Cell Line (PMID 34952138)
- [[Cadmium Chloride results in increased abundance of Cadmium] which results in increased autophagosome assembly] which results in increased autophagosome, in Liver (PMID 34952138)
- PINK1 protein affects the reaction [[[Cadmium Chloride results in increased abundance of Cadmium] which results in increased autophagosome assembly] which results in increased autophagosome], in Liver, Cell Line (PMID 34952138)
- 4,6-dimorpholino-N-(4-nitrophenyl)-1,3,5-triazin-2-amine inhibits the reaction [Cadmium Chloride results in increased autophagosome assembly], in Macrophages, Cell Line, Tumor (PMID 35843418)
- [Cadmium Chloride results in increased abundance of Cadmium] which results in increased autophagosome assembly, in Liver, Cell Line (PMID 31862506, 34952138)
- [Cadmium Chloride results in increased abundance of Cadmium] which results in increased autophagosome assembly, in Liver (PMID 31862506, 34952138)
- Cadmium Chloride results in increased autophagosome assembly, in Macrophages, Cell Line, Tumor (PMID 35843418)
- [Cadmium Chloride results in increased autophagosome assembly] which results in increased positive regulation of osteoclast differentiation, in Macrophages, Cell Line, Tumor (PMID 35843418)
- MTOR protein promotes the reaction [[Cadmium Chloride results in increased autophagosome assembly] which results in increased positive regulation of osteoclast differentiation], in Macrophages, Cell Line, Tumor (PMID 35843418)
- [Cadmium Chloride results in increased abundance of Cadmium] inhibits the reaction [bafilomycin A1 results in increased autophagosome-lysosome fusion], in Liver, Cell Line (PMID 31862506)
- [Cadmium Chloride results in increased abundance of Cadmium] inhibits the reaction [Sirolimus results in increased autophagosome-lysosome fusion], in Liver, Cell Line (PMID 31862506)
- [Cadmium Chloride results in increased abundance of Cadmium] which results in decreased autophagosome-lysosome fusion, in Liver, Cell Line (PMID 31862506)
- [Cadmium Chloride results in increased abundance of Cadmium] which results in decreased autophagosome-lysosome fusion, in Liver (PMID 31862506)
- Cadmium Chloride results in increased autophagy, in Embryo, Mammalian, Fibroblasts (PMID 29218509)
- Acetylcysteine inhibits the reaction [Cadmium Chloride results in increased autophagy of mitochondrion], in Brain, Neurons (PMID 24299490)
- Cadmium Chloride results in increased autophagy of mitochondrion, in Brain, Neurons (PMID 24299490)
- [Cadmium Chloride results in increased abundance of Cadmium] which results in decreased axonal spine, in Neurons, Cell Line, Tumor (PMID 30614199)
- [Cadmium Chloride results in increased abundance of Cadmium] which results in decreased B cell lineage commitment, in Hematopoietic Stem Cells, B-Lymphocytes (PMID 29939372)
- [Cadmium Chloride co-treated with methylmercuric chloride] results in increased behavioral fear response (PMID 27814245)
- [Cadmium Chloride results in increased abundance of Cadmium] which results in decreased bone development, in Tibia, Cancellous Bone (PMID 31793751)
- [Cadmium Chloride results in increased abundance of Cadmium] which results in increased bone resorption, in Bone and Bones (PMID 31793751)
- [Cadmium Chloride results in increased abundance of Cadmium] which affects brain development, in Embryo, Mammalian, Brain (PMID 35770551)
- [ABCG2 protein affects the transport of Cadmium Chloride] which affects cadmium ion homeostasis, in Kidney (PMID 34074729)
- [Cadmium Chloride results in increased abundance of Cadmium] which affects cadmium ion homeostasis, in Lung (PMID 37022104)
- [[Cadmium Chloride results in increased abundance of Cadmium] which affects cadmium ion homeostasis] which results in increased abundance of Cadmium, in Lung (PMID 37022104)
- [Cadmium Chloride results in increased abundance of Cadmium] which affects calcium-mediated signaling, in CA1 Region, Hippocampal, Neurons (PMID 38579196)
- Cadmium Chloride results in decreased cAMP biosynthetic process, in Germ Cells (PMID 29653258)
- [Cadmium Chloride results in increased abundance of Cadmium] which results in increased carnitine biosynthetic process, in Lung (PMID 30529385)
- [Cadmium Chloride results in increased abundance of Cadmium] which affects cell-cell junction maintenance, in Sertoli Cells (PMID 28119612)
- [[Cadmium Chloride results in increased abundance of Cadmium] which affects establishment of Sertoli cell barrier] which results in decreased cell-cell junction maintenance, in Sertoli Cells (PMID 28119612)
- Polydeoxyribonucleotides inhibits the reaction [[[Cadmium Chloride results in increased abundance of Cadmium] which affects establishment of Sertoli cell barrier] which results in decreased cell-cell junction maintenance], in Sertoli Cells (PMID 28119612)
- Polydeoxyribonucleotides inhibits the reaction [[Cadmium Chloride results in increased abundance of Cadmium] which results in decreased cell-cell junction maintenance], in Sertoli Cells (PMID 28119612)
- [ACHE protein affects the susceptibility to Acetylcysteine] affects the reaction [CHRM1 protein affects the reaction [Cadmium Chloride results in increased cell death]], in Cholinergic Neurons, Cell Line, Tumor (PMID 29253600)
- [ACHE protein affects the susceptibility to Acetylcysteine] affects the reaction [CHRM3 protein affects the reaction [Cadmium Chloride results in increased cell death]], in Cholinergic Neurons, Cell Line, Tumor (PMID 29253600)
- ATG16L1 protein affects the reaction [Cadmium Chloride results in increased cell death], in Embryo, Mammalian, Fibroblasts (PMID 29218509)
- [Cadmium Chloride results in increased abundance of Cadmium] which results in increased cell death, in Neurons, Cell Line, Tumor (PMID 30614199)
- [Cadmium Chloride results in increased abundance of Cadmium] which results in increased cell death, in CA3 Region, Hippocampal (PMID 32735850)
- [Cadmium Chloride results in increased abundance of Cadmium] which results in increased cell death, in Cerebral Cortex (PMID 32735850)
- Cadmium Chloride results in increased cell death, in Cholinergic Neurons, Cell Line, Tumor (PMID 29253600)
- Cadmium Chloride results in increased cell death, in Embryo, Mammalian, Fibroblasts (PMID 29218509)
- Cadmium Chloride results in increased cell death, in Hepatocytes (PMID 35183672)
- CHRM1 protein affects the reaction [Cadmium Chloride results in increased cell death], in Cholinergic Neurons, Cell Line, Tumor (PMID 29253600)
- CHRM3 protein affects the reaction [Cadmium Chloride results in increased cell death], in Cholinergic Neurons, Cell Line, Tumor (PMID 29253600)
- Curcumin inhibits the reaction [[Cadmium Chloride results in increased abundance of Cadmium] which results in increased cell death], in CA3 Region, Hippocampal (PMID 32735850)
- Curcumin inhibits the reaction [[Cadmium Chloride results in increased abundance of Cadmium] which results in increased cell death], in Cerebral Cortex (PMID 32735850)
- [Cadmium Chloride results in increased abundance of Cadmium] which results in decreased cell fate commitment, in Lateral Ventricles, Neural Stem Cells, Cells, Cultured (PMID 36114956)
- [[Cadmium Chloride results in increased abundance of Cadmium] which results in decreased cell fate commitment] which results in decreased neuron maturation, in Lateral Ventricles, Neural Stem Cells, Cells, Cultured (PMID 36114956)
- APP protein affects the reaction [Cadmium Chloride results in decreased cell growth], in Prosencephalon, Neurons, Cell Line, Tumor (PMID 30213552)
